The anti-inflammatory effect of IPA via the AMPK/GSK3B/Nrf2 signaling pathway in RAW264.7 macrophages
Impressic Acid Attenuates the Lipopolysaccharide-Induced Inflammatory Response by Activating the AMPK/GSK3β/Nrf2 Axis in RAW264.7 Macrophages. Gi Ho Lee, et al. Int J Mol Sci. 2021 Jan;22(2):762. PMC7828816, F6

Proposed mechanism of the anti-inflammatory effect of IPA via the AMPK/GSK3β/Nrf2 signaling pathway in RAW264.7 macrophages. IPA increased the activity of CaMKKβ by increasing the intracellular calcium levels and activating the phosphorylation of AMPK and GSK3β, leading to increased protein levels of Nrf2, HO-1, and NQO1. Consequently, IPA attenuated LPS-induced inflammation by promoting the production of antioxidant enzymes via the AMPK/GSK3β/Nrf2 signaling axis.

Candidate Homo sapiens genes, from OCR of the figure and alias matching: IRF6, CAMKK2, PRKAA1, PRKAA2, PRKAB1, PRKAB2, PRKAG1, PRKAG2, PRKAG3, NFKB1, GABPA, NFE2L2, HMOX1, NQO1
